Pathway figure: Prx II is an essential component of JNK-dependent survival pathway in non-small cell lung cancers
Paper: Peroxiredoxin II Regulates Cancer Stem Cells and Stemness-Associated Properties of Cancers. Nisansala Chandimali, et al. Cancers (Basel). 2018 Sep;10(9):305. PMC6162743, Figure 4
Candidate Homo sapiens genes, from OCR of the figure and alias matching: MAPK8, PRDX2, MAPK9, JUN, PRX, MAPK10

Caption: Prx II is an essential component of JNK-dependent survival pathway in non-small cell lung cancers. Downregulation of ROS level in NSCLCs by overexpressed Prx II and thereby activation of MAP kinase cascade to induce phosphorylation of JNK and JNK/c-Jun survival pathway which is essential to repair DNA damages. Repaired DNA-damages protects NSCLC cells from DNA damage-induced cell death and induces cell survival and tumor proliferation.
